Lipid IV(A) biosynthesis in Campylobacter hominis (strain ATCC BAA-381 / DSM 21671 / CCUG 45161 / LMG 19568 / NCTC 13146 / CH001A)

Class: Glycolipid biosynthesis

Sub-pathway: lipid IV(A) from (3R)-3-hydroxytetradecanoyl-[acyl-carrier-protein] and UDP-N-acetyl-alpha-D-glucosamine
Step 2 of 6: UDP-3-O-acyl-N-acetylglucosamine deacetylase, gene lpxC (CHAB381_1683), UniProt A7I3V4, EC 3.5.1.108
  a UDP-3-O-[(3R)-3-hydroxyacyl]-N-acetyl-alpha-D-glucosamine + H2O = a UDP-3-O-[(3R)-3-hydroxyacyl]-alpha-D-glucosamine + acetate [RHEA:67816]
  Cofactors: Zn(2+)
  Function: Catalyzes the hydrolysis of UDP-3-O-myristoyl-N-acetylglucosamine to form UDP-3-O-myristoylglucosamine and acetate, the committed step in lipid A biosynthesis.
  Evidence for the pathway: by sequence model
